Pathway figure: Push and pull pathway model to explain high glutaminolysis flux in TNBC
Paper: Glutamine addiction promotes glucose oxidation in triple-negative breast cancer. Lake-Ee Quek, et al. Oncogene. 2022;41(34):4066-4078. PMC9391225, F8

Caption: Single-pass glutaminolysis (orange) in TNBC cells is caused by (1) EAA aminotransferases withdrawing αKG and (2) alanine aminotransferase pushing glutamate into the TCA cycle. (3) αKG is drawn through the TCA cycle by citrate synthase assimilating glucose-derived acetyl-CoA (purple). The single-pass glutaminolysis flux was as large as the net deamidated flux of glutamine (green). (4) MCF-7 cells possessed a higher capacity for pyruvate anaplerosis that supplements αKG (blue), unlike TNBC cells that rely on glutamine to produce αKG.
